Organism: Arabidopsis thaliana
EC: 6.3.4.5
Copies in the complex: 4

## Reactions catalysed
Adenosine triphosphate + Citrulline + L-Aspartic acid => Pyrophosphate + Adenosine monophosphate + Argininosuccinic acid

Enzyme or complex: argininosuccinate synthase (Argininosuccinate synthase, chloroplastic, At4g24830, UniProt Q9SZX3)